lipoxin B4 (Homo sapiens): relations recorded in Recon X
These relations were computed from reaction records, so a cited paper may support only one of the underlying steps.

lipoxin B4 is produced from 14,15-DiHETE [PMID 9870464, 11323741].